MNXR204299: reaction in the MetaNetX namespace

Reaction: alpha-D-galactose (MNXM1364486) + (3R,4S,5S,6R)-2-{[(4E)-2-amino-3-hydroxyoctadec-4-en-1-yl]oxy}-6-(hydroxymethyl)oxane-3,4,5-triol (MNXM1371888) = beta-GalCer (MNXM1508560) + H2O (WATER)
Not balanced or not checked.
Compounds:
- alpha-D-galactose (MNXM1364486; chebi:28061), C6H12O6, charge 0, SMILES OC[C@H]1O[C@H](O)[C@H](O)[C@@H](O)[C@H]1O
- (3R,4S,5S,6R)-2-{[(4E)-2-amino-3-hydroxyoctadec-4-en-1-yl]oxy}-6-(hydroxymethyl)oxane-3,4,5-triol (MNXM1371888; chebi:185325), C24H47NO7, charge 0, SMILES CCCCCCCCCCCCC/C=C/C(O)C(N)COC1O[C@H](CO)[C@@H](O)[C@H](O)[C@H]1O
- beta-GalCer (MNXM1508560; hmdb:HMDB0249129), C48H93NO8, charge 0, SMILES CCCCCCCCCCCCCC=CC(O)C(COC1OC(CO)C(O)C(O)C1O)NC(=O)CCCCCCCCCCCCCCCCCCCCCCC
- H2O (WATER; mnx:WATER), H2O, charge 0, SMILES [H]O[H]

The same reaction in each source database:
- VMH BGAL1e: Water + galactosyl glucosyl ceramide => D-Galactose + D-glucosyl-N-acylsphingosine
- VMH GLB1: Water + galactosyl glucosyl ceramide => D-Galactose + D-glucosyl-N-acylsphingosine
